Organism: Homo sapiens
Source: PhosphoSitePlus disease-associated sites

Proteins with increased modification (2):
- GJA1 (gap junction protein alpha 1): S282-p increased; S279-p increased; PMID 15958277
- PLK1 (polo like kinase 1): Y425-p increased (higher  PLK1  tyrosine  phosphorylation show  a  poor  5-year  survival  rate); PMID 27899378

Disease: cervical cancer
